regulatory protein RsaL (rsaL, PA1431)

Organism: Pseudomonas aeruginosa PAO1
Location: Unknown
General function: quorum sensing, regulation of transcription, DNA-templated, negative regulation of secondary metabolite biosynthetic process, negative regulation of elastin catabolic process, negative regulation of cytolysis in other organism, negative regulation of cell motility, positive regulation of single-species biofilm formation
Specific function: DNA binding